MAPK is involved in drought stress responses in horticultural and medicinal plants
MAPK regulates secondary metabolism and abiotic stress in horticultural and medicinal plants. Shuanglu Liu, et al. Hortic Res. 2026 Mar;13(3). PMC12977962, F2

MAPK is involved in drought stress responses in horticultural and medicinal plants. Drought activates multiple MAPK cascades that integrate ABA, JA, and SA signaling with ROS homeostasis to enhance stress resilience. In the ABA pathway, OsMAPKK10.2–OsMAPK3 and OsCRK14–OsRLCK57–OsMAPKKK10–OsMAPKK4–OsMAPK6 stabilize OsbZIP66 and induce OsLEAs, while AtMAPKKK17/18–AtMAPKK3–AtMAPK1/2/7/14 represents a conserved ABA-dependent module. In the JA/ET/SA branch, SlMAPK1 and SlMAPK4 coordinate SA-, JA-, and ET-mediated ROS scavenging. In the ROS-regulatory branch, SlMAPK3 interacts with SlASR4 to remove ROS, and BpMAPK3 phosphorylates BpWRKY53 to activate BpCHS and flavonoid biosynthesis. Similarly, MAPK activation in P. trifoliata and B. napus enhances antioxidant enzyme activity. The figure is created with BioGDP.com [77]. ABA, abscisic acid; ET, ethylene; AREBs, ABA-RESPONSIVE ELEMENT-BINDING PROTEINS; CHS, CHALCONE SYNTHASE; JA, jasmonic acid; MAPK, MITOGEN-ACTIVATED PROTEIN KINASE; MAPKK, MAPK KINASE; MAPKKK, MAPK KINASE KINASE; SA, salicylic acid; ROS, reactive oxygen species; SnRK2, SNF1-RELATED PROTEIN KINASE 2; OsCRK14, CYSTEINE-RICH RECEPTOR-LIKE KINASE 14; OsRLCK57, RECEPTOR-LIKE CYTOPLASMIC KINASE 57; OsbZIP66, BASIC LEUCINE-ZIPPER TRANSCRIPTION FACTOR 66; OsLEAs, LATE EMBRYOGENESIS ABUNDANT PROTEINS; SlASR4, ABSCISIC ACID STRESS RIPENING PROTEIN 4
